Relations of Homo sapiens FBXW4P1 in Comparative Toxicogenomics Database, through Pathway Commons

FBXW4P1 is affected by imatinib methanesulfonate [PMID 19208803].